Regulon: L10_leader regulon
Species: Pediococcus pentosaceus ATCC 25745
Database: RegPrecise 3
Biological process: Ribosome biogenesis
Regulator family: RF00557
Regulog: L10_leader - Lactobacillaceae
Regulator type: RNA regulatory element
Size: 2 genes in 1 operons
Method: comparative genomics reconstruction; positions are relative to the first gene's start codon

Regulated operons:
- rplJ-rplL. Element: ATTATAACTGAATAA... at -153 (score 60.9). Genes: rplJ (PEPE_1491): 50S ribosomal protein L10; rplL (PEPE_1490): LSU ribosomal protein L7/L12 (P1/P2).
